Organism: Mus musculus

Ligands in cell-cell communication lists:
Csf1 (Macrophage colony-stimulating factor 1): listed by LIANA mouse consensus, NicheNet v1; predicted
[this receptor] (Cadherin EGF LAG seven-pass G-type receptor 3): listed by ConnectomeDB2025; inferred from the human pair; PMID 17618280
Dag1 (Dystroglycan 1): listed by ConnectomeDB2025; PMID 30758284
Wnt7a (Protein Wnt-7a): listed by CellTalkDB; PMID 26939553
Wnt7b (Protein Wnt-7b): listed by CellTalkDB; PMID 26939553

Receptor: Celsr3
Protein name: Cadherin EGF LAG seven-pass G-type receptor 3